EC 3.1.3.1: alkaline phosphatase (BRENDA) (part 13 of 13)

Jafari, B.; Ospanov, M.; Ejaz, S.A.; Yelibayeva, N.; Khan, S.U.; Amjad, S.T.; Safarov, S.; Abilov, Z.A.; Turmukhanova, M.Z.; Kalugin, S.N.; Ehlers, P.; Lecka, J.; Sevigny, J.; Iqbal, J.; Langer, P. 2-Substituted 7-trifluoromethyl-thiadiazolopyrimidones as alkaline phosphatase inhibitors. Synthesis, structure activity relationship and molecular docking study (2018), Eur. J. Med. Chem., 144, 116-127 .
Organisms: Homo sapiens
Protein: ALPL (P09487), ALPI (P19111)
Substrates and products: 4-nitrophenyl phosphate + H2O -> 4-nitrophenol + phosphate
Inhibitors (-): 2-(1-methylhydrazenyl)-7-trifluoromethyl-5H-1,3,4-thiadiazolo[3,2-a]pyrimidin-5-one; 2-(2-ethoxyphenyl)-7-trifluoromethyl-5H-1,3,4-thiadiazolo[3,2-a]pyrimidin-5-one; 2-(2-fluorophenyl)-7-trifluoromethyl-5H-1,3,4-thiadiazolo[3,2-a]pyrimidin-5-one; 2-(2-methoxyphenyl)-7- trifluoromethyl-5H-1,3,4-thiadiazolo[3,2-a]pyrimidin-5-one; 2-(3,4-di-methylphenyl)-7-trifluoromethyl-5H-1,3,4-thiadiazolo[3,2-a]pyrimidin-5-one; 2-(3,5-di-methoxyphenyl)-7-trifluoromethyl-5H-1,3,4-thiadiazolo[3,2-a]pyrimidin-5-one; 2-(3,5-di-methylphenyl)-7-trifluoromethyl-5H-1,3,4-thiadiazolo[3,2-a]pyrimidin-5-one; 2-(3-cyanophenyl)-7-trifluoromethyl-5H-1,3,4-thiadiazolo[3,2-a]pyrimidin-5-one; 2-(3-fluoromethylphenyl)-7-trifluoromethyl-5H-1,3,4-thiadiazolo[3,2-a]pyrimidin-5-one; 2-(3-fluorophenyl)-7-trifluoromethyl-5H-1,3,4-thiadiazolo[3,2-a]pyrimidin-5-one; 2-(3-methoxyphenyl)amino-7-trifluoromethyl-5H-1,3,4-thiadiazolo[3,2-a]pyrimidin-5-one; 2-(3-nitrophenyl)-7-trifluoromethyl-5H-1,3,4-thiadiazolo[3,2-a]pyrimidin-5-one; 2-(3-phenylphenyl)-7-trifluoromethyl-5H-1,3,4-thiadiazolo[3,2-a]pyrimidin-5-one; 2-(4-aminophenyl)amino-7-trifluoromethyl-5H-1,3,4-thiadiazolo[3,2-a]pyrimidin-5-one; 2-(4-ethoxyphenyl)-7-trifluoromethyl-5H-1,3,4-thiadiazolo[3,2-a]pyrimidin-5-one; 2-(4-ethoxyphenyl)amino-7-trifluoromethyl-5H-1,3,4-thiadiazolo[3,2-a]pyrimidin-5-one; 2-(4-ethylphenyl)-7-trifluoromethyl-5H-1,3,4-thiadiazolo[3,2-a]pyrimidin-5-one; 2-(4-i-propylphenyl)amino-7-trifluoromethyl-5H-1,3,4-thiadiazolo[3,2-a]pyrimidin-5-one; 2-(4-methoxylphenyl)-7-trifluoromethyl-5H-1,3,4-thiadiazolo[3,2-a]pyrimidin-5-one; 2-(4-methylphenyl)-7-trifluoromethyl-5H-1,3,4-thiadiazolo[3,2-a]pyrimidin-5-one; 2-(4-trifluoromethoxylphenyl)-7-trifluoromethyl-5H-1,3,4-thiadiazolo[3,2-a]pyrimidin-5-one; 2-allylamino-7-trifluoromethyl-5H-1,3,4-thiadiazolo[3,2-a]pyrimidin-5-one; 2-di-n-butylamino-7-trifluoromethyl-5H-1,3,4-thiadiazolo[3,2-a]pyrimidin-5-one; 2-n-butylamino-7-trifluoromethyl-5H-1,3,4-thiadiazolo[3,2-a]pyrimidin-5-one; 2-n-pentylamino-7-trifluoromethyl-5H-1,3,4-thiadiazolo[3,2-a]pyrimidin-5-one; 2-n-propylamino-7-trifluoromethyl-5H-1,3,4-thiadiazolo[3,2-a]pyrimidin-5-one; 2-phenyl-7-trifluoromethyl-5H-1,3,4-thiadiazolo[3,2-a]pyrimidin-5-one; 2-[2-(dimethylamino)ethyl]amino-7-trifluoromethyl-5H-1,3,4-thiadiazolo[3,2-a]pyrimidin-5-one; L-phenylalanine (inhibitor of intestinal alkaline phosphatase); levamisole (inhibitor of tissue non-specific alkaline phosphatase)
IC50: 0.00021 mM for 2-phenyl-7-trifluoromethyl-5H-1,3,4-thiadiazolo[3,2-a]pyrimidin-5-one (tissue non-specific alkaline phosphatase, at 37°C, pH not specified in the publication); 0.00024 mM for 2-(4-trifluoromethoxylphenyl)-7-trifluoromethyl-5H-1,3,4-thiadiazolo[3,2-a]pyrimidin-5-one (intestinal alkaline phosphatase, at 37°C, pH not specified in the publication); 0.00028 mM for 2-(4-methoxylphenyl)-7-trifluoromethyl-5H-1,3,4-thiadiazolo[3,2-a]pyrimidin-5-one (tissue non-specific alkaline phosphatase, at 37°C, pH not specified in the publication); 0.00029 mM for 2-allylamino-7-trifluoromethyl-5H-1,3,4-thiadiazolo[3,2-a]pyrimidin-5-one (tissue non-specific alkaline phosphatase, at 37°C, pH not specified in the publication); 0.00031 mM for 2-n-propylamino-7-trifluoromethyl-5H-1,3,4-thiadiazolo[3,2-a]pyrimidin-5-one (intestinal alkaline phosphatase, at 37°C, pH not specified in the publication); 0.00033 mM for 2-(4-aminophenyl)amino-7-trifluoromethyl-5H-1,3,4-thiadiazolo[3,2-a]pyrimidin-5-one (tissue non-specific alkaline phosphatase, at 37°C, pH not specified in the publication); 0.00036 mM for 2-(4-methylphenyl)-7-trifluoromethyl-5H-1,3,4-thiadiazolo[3,2-a]pyrimidin-5-one (intestinal alkaline phosphatase, at 37°C, pH not specified in the publication); 0.00038 mM for 2-(3-methoxyphenyl)amino-7-trifluoromethyl-5H-1,3,4-thiadiazolo[3,2-a]pyrimidin-5-one (tissue non-specific alkaline phosphatase, at 37°C, pH not specified in the publication); 0.00043 mM for 2-phenyl-7-trifluoromethyl-5H-1,3,4-thiadiazolo[3,2-a]pyrimidin-5-one (intestinal alkaline phosphatase, at 37°C, pH not specified in the publication); 0.00044 mM for 2-(3-methoxyphenyl)amino-7-trifluoromethyl-5H-1,3,4-thiadiazolo[3,2-a]pyrimidin-5-one (intestinal alkaline phosphatase, at 37°C, pH not specified in the publication); 0.00045 mM for 2-[2-(dimethylamino)ethyl]amino-7-trifluoromethyl-5H-1,3,4-thiadiazolo[3,2-a]pyrimidin-5-one (tissue non-specific alkaline phosphatase, at 37°C, pH not specified in the publication); 0.00046 mM for 2-(3,5-di-methylphenyl)-7-trifluoromethyl-5H-1,3,4-thiadiazolo[3,2-a]pyrimidin-5-one (intestinal alkaline phosphatase, at 37°C, pH not specified in the publication); 0.00048 mM for 2-(3-nitrophenyl)-7-trifluoromethyl-5H-1,3,4-thiadiazolo[3,2-a]pyrimidin-5-one (intestinal alkaline phosphatase, at 37°C, pH not specified in the publication); 0.00048 mM for 2-(4-methoxylphenyl)-7-trifluoromethyl-5H-1,3,4-thiadiazolo[3,2-a]pyrimidin-5-one (intestinal alkaline phosphatase, at 37°C, pH not specified in the publication); 0.00052 mM for 2-(3,5-di-methylphenyl)-7-trifluoromethyl-5H-1,3,4-thiadiazolo[3,2-a]pyrimidin-5-one (tissue non-specific alkaline phosphatase, at 37°C, pH not specified in the publication); 0.00052 mM for 2-(3-fluoromethylphenyl)-7-trifluoromethyl-5H-1,3,4-thiadiazolo[3,2-a]pyrimidin-5-one (tissue non-specific alkaline phosphatase, at 37°C, pH not specified in the publication); 0.00054 mM for 2-(3,4-di-methylphenyl)-7-trifluoromethyl-5H-1,3,4-thiadiazolo[3,2-a]pyrimidin-5-one (tissue non-specific alkaline phosphatase, at 37°C, pH not specified in the publication); 0.00056 mM for 2-(3-cyanophenyl)-7-trifluoromethyl-5H-1,3,4-thiadiazolo[3,2-a]pyrimidin-5-one (tissue non-specific alkaline phosphatase, at 37°C, pH not specified in the publication); 0.00061 mM for 2-n-pentylamino-7-trifluoromethyl-5H-1,3,4-thiadiazolo[3,2-a]pyrimidin-5-one (tissue non-specific alkaline phosphatase, at 37°C, pH not specified in the publication); 0.00062 mM for 2-(3-nitrophenyl)-7-trifluoromethyl-5H-1,3,4-thiadiazolo[3,2-a]pyrimidin-5-one (tissue non-specific alkaline phosphatase, at 37°C, pH not specified in the publication); 0.00068 mM for 2-(3-fluoromethylphenyl)-7-trifluoromethyl-5H-1,3,4-thiadiazolo[3,2-a]pyrimidin-5-one (intestinal alkaline phosphatase, at 37°C, pH not specified in the publication); 0.00071 mM for 2-(4-aminophenyl)amino-7-trifluoromethyl-5H-1,3,4-thiadiazolo[3,2-a]pyrimidin-5-one (intestinal alkaline phosphatase, at 37°C, pH not specified in the publication)
IC50: 0.00071 mM for 2-n-butylamino-7-trifluoromethyl-5H-1,3,4-thiadiazolo[3,2-a]pyrimidin-5-one (intestinal alkaline phosphatase, at 37°C, pH not specified in the publication); 0.00074 mM for 2-(3-fluorophenyl)-7-trifluoromethyl-5H-1,3,4-thiadiazolo[3,2-a]pyrimidin-5-one (intestinal alkaline phosphatase, at 37°C, pH not specified in the publication); 0.00076 mM for 2-(3,5-di-methoxyphenyl)-7-trifluoromethyl-5H-1,3,4-thiadiazolo[3,2-a]pyrimidin-5-one (intestinal alkaline phosphatase, at 37°C, pH not specified in the publication); 0.00076 mM for 2-n-pentylamino-7-trifluoromethyl-5H-1,3,4-thiadiazolo[3,2-a]pyrimidin-5-one (intestinal alkaline phosphatase, at 37°C, pH not specified in the publication); 0.00079 mM for 2-(4-ethoxyphenyl)-7-trifluoromethyl-5H-1,3,4-thiadiazolo[3,2-a]pyrimidin-5-one (intestinal alkaline phosphatase, at 37°C, pH not specified in the publication); 0.00088 mM for 2-n-butylamino-7-trifluoromethyl-5H-1,3,4-thiadiazolo[3,2-a]pyrimidin-5-one (tissue non-specific alkaline phosphatase, at 37°C, pH not specified in the publication); 0.00089 mM for 2-allylamino-7-trifluoromethyl-5H-1,3,4-thiadiazolo[3,2-a]pyrimidin-5-one (intestinal alkaline phosphatase, at 37°C, pH not specified in the publication); 0.00093 mM for 2-(4-ethoxyphenyl)-7-trifluoromethyl-5H-1,3,4-thiadiazolo[3,2-a]pyrimidin-5-one (tissue non-specific alkaline phosphatase, at 37°C, pH not specified in the publication); 0.00106 mM for 2-(4-methylphenyl)-7-trifluoromethyl-5H-1,3,4-thiadiazolo[3,2-a]pyrimidin-5-one (tissue non-specific alkaline phosphatase, at 37°C, pH not specified in the publication); 0.00112 mM for 2-(3-cyanophenyl)-7-trifluoromethyl-5H-1,3,4-thiadiazolo[3,2-a]pyrimidin-5-one (intestinal alkaline phosphatase, at 37°C, pH not specified in the publication); 0.00112 mM for 2-(3-phenylphenyl)-7-trifluoromethyl-5H-1,3,4-thiadiazolo[3,2-a]pyrimidin-5-one (tissue non-specific alkaline phosphatase, at 37°C, pH not specified in the publication); 0.00115 mM for 2-(3,5-di-methoxyphenyl)-7-trifluoromethyl-5H-1,3,4-thiadiazolo[3,2-a]pyrimidin-5-one (tissue non-specific alkaline phosphatase, at 37°C, pH not specified in the publication); 0.00139 mM for 2-(3-fluorophenyl)-7-trifluoromethyl-5H-1,3,4-thiadiazolo[3,2-a]pyrimidin-5-one (tissue non-specific alkaline phosphatase, at 37°C, pH not specified in the publication); 0.00144 mM for 2-n-propylamino-7-trifluoromethyl-5H-1,3,4-thiadiazolo[3,2-a]pyrimidin-5-one (tissue non-specific alkaline phosphatase, at 37°C, pH not specified in the publication); 0.00153 mM for 2-di-n-butylamino-7-trifluoromethyl-5H-1,3,4-thiadiazolo[3,2-a]pyrimidin-5-one (tissue non-specific alkaline phosphatase, at 37°C, pH not specified in the publication); 0.00158 mM for 2-(4-ethoxyphenyl)amino-7-trifluoromethyl-5H-1,3,4-thiadiazolo[3,2-a]pyrimidin-5-one (tissue non-specific alkaline phosphatase, at 37°C, pH not specified in the publication); 0.00167 mM for 2-(3-phenylphenyl)-7-trifluoromethyl-5H-1,3,4-thiadiazolo[3,2-a]pyrimidin-5-one (intestinal alkaline phosphatase, at 37°C, pH not specified in the publication); 0.00175 mM for 2-(3,4-di-methylphenyl)-7-trifluoromethyl-5H-1,3,4-thiadiazolo[3,2-a]pyrimidin-5-one (intestinal alkaline phosphatase, at 37°C, pH not specified in the publication); 0.00198 mM for 2-(4-i-propylphenyl)amino-7-trifluoromethyl-5H-1,3,4-thiadiazolo[3,2-a]pyrimidin-5-one (tissue non-specific alkaline phosphatase, at 37°C, pH not specified in the publication); 0.00202 mM for 2-(4-ethoxyphenyl)amino-7-trifluoromethyl-5H-1,3,4-thiadiazolo[3,2-a]pyrimidin-5-one (intestinal alkaline phosphatase, at 37°C, pH not specified in the publication); 0.00202 mM for 2-(1-methylhydrazenyl)-7-trifluoromethyl-5H-1,3,4-thiadiazolo[3,2-a]pyrimidin-5-one (tissue non-specific alkaline phosphatase, at 37°C, pH not specified in the publication); 0.00222 mM for 2-(1-methylhydrazenyl)-7-trifluoromethyl-5H-1,3,4-thiadiazolo[3,2-a]pyrimidin-5-one (intestinal alkaline phosphatase, at 37°C, pH not specified in the publication); 0.00348 mM for 2-(2-methoxyphenyl)-7- trifluoromethyl-5H-1,3,4-thiadiazolo[3,2-a]pyrimidin-5-one (tissue non-specific alkaline phosphatase, at 37°C, pH not specified in the publication)
IC50: 0.00375 mM for 2-[2-(dimethylamino)ethyl]amino-7-trifluoromethyl-5H-1,3,4-thiadiazolo[3,2-a]pyrimidin-5-one (intestinal alkaline phosphatase, at 37°C, pH not specified in the publication); 0.00452 mM for 2-(2-ethoxyphenyl)-7-trifluoromethyl-5H-1,3,4-thiadiazolo[3,2-a]pyrimidin-5-one (tissue non-specific alkaline phosphatase, at 37°C, pH not specified in the publication); 0.00455 mM for 2-(4-ethylphenyl)-7-trifluoromethyl-5H-1,3,4-thiadiazolo[3,2-a]pyrimidin-5-one (intestinal alkaline phosphatase, at 37°C, pH not specified in the publication); 0.00463 mM for 2-di-n-butylamino-7-trifluoromethyl-5H-1,3,4-thiadiazolo[3,2-a]pyrimidin-5-one (intestinal alkaline phosphatase, at 37°C, pH not specified in the publication); 0.0192 mM for levamisole (tissue non-specific alkaline phosphatase, at 37°C, pH not specified in the publication); 0.0315 mM for 2-(4-i-propylphenyl)amino-7-trifluoromethyl-5H-1,3,4-thiadiazolo[3,2-a]pyrimidin-5-one (intestinal alkaline phosphatase, at 37°C, pH not specified in the publication); 0.0802 mM for L-phenylalanine (intestinal alkaline phosphatase, at 37°C, pH not specified in the publication); 0.1 mM for 2-(2-ethoxyphenyl)-7-trifluoromethyl-5H-1,3,4-thiadiazolo[3,2-a]pyrimidin-5-one (IC50 above 0.1 mM, intestinal alkaline phosphatase, at 37°C, pH not specified in the publication); 0.1 mM for 2-(2-fluorophenyl)-7-trifluoromethyl-5H-1,3,4-thiadiazolo[3,2-a]pyrimidin-5-one (IC50 above 0.1 mM, intestinal alkaline phosphatase, at 37°C, pH not specified in the publication); 0.1 mM for 2-(2-methoxyphenyl)-7- trifluoromethyl-5H-1,3,4-thiadiazolo[3,2-a]pyrimidin-5-one (IC50 above 0.1 mM, intestinal alkaline phosphatase, at 37°C, pH not specified in the publication); 0.1 mM for 2-(2-fluorophenyl)-7-trifluoromethyl-5H-1,3,4-thiadiazolo[3,2-a]pyrimidin-5-one (IC50 above 0.1 mM, tissue non-specific alkaline phosphatase, at 37°C, pH not specified in the publication); 0.1 mM for 2-(4-ethylphenyl)-7-trifluoromethyl-5H-1,3,4-thiadiazolo[3,2-a]pyrimidin-5-one (IC50 above 0.1 mM, tissue non-specific alkaline phosphatase, at 37°C, pH not specified in the publication); 0.1 mM for 2-(4-trifluoromethoxylphenyl)-7-trifluoromethyl-5H-1,3,4-thiadiazolo[3,2-a]pyrimidin-5-one (IC50 above 0.1 mM, tissue non-specific alkaline phosphatase, at 37°C, pH not specified in the publication)
Names used: IAP; intestinal alkaline phosphatase; tissue non-specific alkaline phosphatase; TNAP

Yuivar, Y.; Barahona, S.; Alcaino, J.; Cifuentes, V.; Baeza, M. Biochemical and thermodynamical characterization of glucose oxidase, invertase, and alkaline phosphatase secreted by antarctic yeasts (2017), Front. Mol. Biosci., 4, 86 .
Organisms: Dioszegia sp., Goffeauzyma gilvescens, Mrakia psychrophila, [Candida] sake, Wickerhamomyces anomalus, Wickerhamomyces anomalus ATCC 58044
Protein: A0A1E3P771 [Wickerhamomyces anomalus, Wickerhamomyces anomalus ATCC 58044]
Substrates and products: 4-nitrophenyl phosphate + H2O -> 4-nitrophenol + phosphate [[Candida] sake, Wickerhamomyces anomalus, Goffeauzyma gilvescens, Dioszegia sp., Mrakia psychrophila, Wickerhamomyces anomalus ATCC 58044]
Metals and ions: Mg2+ (required) [Goffeauzyma gilvescens, Dioszegia sp.]
KM: 0.59 mM for 4-nitrophenyl phosphate (at pH 9.0 and 47°C) [Dioszegia sp.]; 0.59 mM for 4-nitrophenyl phosphate (pH 9.0, 47°C) [Dioszegia sp.]
kcat: 1400 s-1 for 4-nitrophenyl phosphate (at pH 9.0 and 47°C) [Dioszegia sp.]; 1400 s-1 for 4-nitrophenyl phosphate (pH 9.0, 47°C) [Dioszegia sp.]
kcat/KM: 2400 mM-1 s-1 for 4-nitrophenyl phosphate (at pH 9.0 and 47°C) [Dioszegia sp.]
Localisation: extracellular [[Candida] sake, Wickerhamomyces anomalus, Goffeauzyma gilvescens, Dioszegia sp., Mrakia psychrophila]
Subunits: x * 39000, SDS-PAGE [Dioszegia sp.]
Molecular weight: 39000 Da (SDS-PAGE) [Dioszegia sp.]
pH optimum: 9 [Dioszegia sp.]
Temperature optimum: 15 °C [Goffeauzyma gilvescens]; 47 °C [Dioszegia sp.]
Temperature range: 4-55 °C (4°C: 43% of maximal activity, 10°C: 67% of maximal activity, 30°C: about 88% of maximal activity, 55°C: about 60% of maximal activity) [Dioszegia sp.]; 22 °C (after 6 h of incubation the percentage of activity is 87%) [Dioszegia sp.]; 37 °C (after 6 h of incubation the percentage of activity is 57%) [Dioszegia sp.]; 47 °C (after 6 h of incubation the percentage of activity is 40%) [Dioszegia sp.]
Thermal stability: 4-10 °C (the enzyme keeps 67 and 43% of activity after 1 h at 10°C and 4°C, respectively) [Dioszegia sp.]; 4-47 °C (the enzyme retains at least 80% activity it is incubated for 1 h at temperature ranging from 4°C to 47°C) [Dioszegia sp.]; 22-47 °C (at 22, 37, and 47°C, the enzyme retains 87, 57, and 40% of activity, respectively, after 6 h of incubation, which declines faster at 57 and 60°C) [Dioszegia sp.]
Application: diagnostics (biosensors) [[Candida] sake, Wickerhamomyces anomalus, Goffeauzyma gilvescens, Dioszegia sp., Mrakia psychrophila]; food industry (marker for milk pasteurization) [[Candida] sake, Wickerhamomyces anomalus, Goffeauzyma gilvescens, Dioszegia sp., Mrakia psychrophila]
Names used: ALP [[Candida] sake, Wickerhamomyces anomalus, Goffeauzyma gilvescens, Dioszegia sp., Mrakia psychrophila]

Nam, H.; Sharma, M.; Liu, J.; Hatch, N. Tissue nonspecific alkaline phosphatase (TNAP) regulates cranial base growth and synchondrosis maturation (2017), Front. Physiol., 8, 161 .
Organisms: Homo sapiens
Function: malfunction (enzyme deficiency diminishes chondrocyte vascular endothelial cell growth factor expression); physiological function (the enzyme influences chondrocyte maturation, apoptosis, and MAPK signaling in a cell autonomous manner. The enzyme is essential for the later stages of endochondral bone development including hypertrophic chondrocyte apoptosis and vascular endothelial cell growth factor-mediated recruitment of blood vessels for replacement of cartilage with bone)
Cloning: expressed enzyme-deficient Mus musculus
Names used: ALPL; strensiq (recombinant enzyme, previously known as asfotase-alfa); tissue nonspecific alkaline phosphatase; TNAP

Roston, D.; Cui, Q. Substrate and transition state binding in alkaline phosphatase analyzed by computation of oxygen isotope effects (2016), J. Am. Chem. Soc., 138, 11946-11957 .
Organisms: Escherichia coli
Protein: phoA (P00634)
Substrates and products: 3-nitrophenyl phosphate + H2O -> 3-nitrophenol + phosphate; 4-aminophenyl phosphate + H2O -> 4-aminophenol + phosphate; 4-nitrophenyl phosphate + H2O -> 4-nitrophenol + phosphate; ethyl phosphate + H2O -> ethanol + phosphate; methyl 3-nitrophenyl phosphate + H2O -> methyl phosphate + 3-nitrophenol; methyl 4-nitrophenyl phosphate + H2O -> methyl phosphate + 4-nitrophenol; methylphenyl phosphate + H2O -> methyl phosphate + phenol; phenyl phosphate + H2O -> phenol + phosphate; propargyl phosphate + H2O -> prop-1-yne + phosphate
Metals and ions: Zn2+ (contains zinc)

Trevino, S.; Andrade-Garcia, A.; Herrera Camacho, I.; Leon-Chavez, B.; Aguilar-Alonso, P.; Flores, G.; Brambila, E. Chronic cadmium exposure lead to inhibition of serum and hepatic alkaline phosphatase activity in Wistar rats (2015), J. Biochem. Mol. Toxicol., 29, 587-594 .
Organisms: Rattus norvegicus
Substrates and products: 4-nitrophenyl phosphate + H2O -> 4-nitrophenol + phosphate
Metals and ions: Zn2+ (required)
Inhibitors (-): Cd2+ (chronic cadmium exposure (32.5 ppm Cd2+ in purified water over 3 months) leads to noncompetitive inhibition of serum and hepatic enzyme activity. The addition of 5 mM of Zn2+ shows almost 58% reactivation of the enzyme)
Source tissue: liver; serum
Names used: ALP

Farzi-Khajeh, H.; Safa, K.D.; Dastmalchi, S. Arsanilic acid modified superparamagnetic iron oxide nanoparticles for purification of alkaline phosphatase from hens egg yolk (2017), J. Chromatogr. B Analyt. Technol. Biomed. Life Sci., 1061-1062, 26-33 .
Organisms: Gallus gallus
Substrates and products: 4-nitrophenyl phosphate + H2O -> 4-nitrophenol + phosphate
Metals and ions: Zn2+ (contains zinc)
Inhibitors (-): 4-(4-aminophenylazo)-phenylarsonic acid; 4-arsanilic acid
Source tissue: egg yolk
Subunits: x * 68000, SDS-PAGE
Purification: magnetic nanocarriers
Names used: ALP

Homaei, A. Purification and biochemical properties of highly efficient alkaline phosphatase from Fenneropenaeus merguiensis brain (2015), J. Mol. Catal. B, 118, 16-22 .
Organisms: Penaeus merguiensis
Substrates and products: 4-nitrophenyl phosphate + H2O strongest affinity substrate; products: 4-nitrophenol + phosphate
Metals and ions: Ca2+ 125% activity at 2 mM; Mg2+ 123% activity at 1 mM
Inhibitors (-): Ca2+ 83% residual activity at 5 mM; Cu2+ complete inhibition at 2 mM; Hg2+ complete inhibition at 2 mM; K+ 90% residual activity at 4 mM; Li+ 83% residual activity at 5 mM; Mg2+ 93% residual activity at 5 mM; Na+ 91% residual activity at 5 mM; Pb2+ complete inhibition at 2 mM
Source tissue: brain
Subunits: x * 70000, SDS-PAGE
Temperature optimum: 50
Purification: ammonium sulfate precipitation, DEAE-cellulose column chromatography, DEAE-Sephadex gel filtration, and Sephadex G-200 gel filtration
Names used: ALPase
KM (mM): 0.0003 4-nitrophenyl phosphate at pH 11.0 and 25°C
Temperature Range [°C]: 30 70 the enzyme retains a high activity (more than 50%) in a wide temperature range from about 30-70°C. About 35% of its maximum phosphatase activity is retained at low (25°C) and very high (80°C) temperatures
kcat (1/s): 95 4-nitrophenyl phosphate at pH 11.0 and 25°C
pH Optimum: 11
pH Range: 6 12 the enzyme retains a high activity (more than 50%) in the pH range from pH 6.0-12.0
kcat/KM (1/mM/s): 316600 4-nitrophenyl phosphate at pH 11.0 and 25°C

Zhang, Q.; Zhang, C.; Yang, M.; Yu, D.; Yu, C. Pyrophosphate as substrate for alkaline phosphatase activity A convenient flow-injection chemiluminescence assay (2017), Luminescence, 32, 1150-1156 .
Organisms: Bos taurus
Substrates and products: diphosphate + H2O -> 2 phosphate
Source tissue: intestine
Names used: ALP

Numa-Kinjoh, N.; Komaru, K.; Ishida, Y.; Sohda, M.; Oda, K. Molecular phenotype of tissue-nonspecific alkaline phosphatase with a proline (108) to leucine substitution associated with dominant odontohypophosphatasia (2015), Mol. Genet. Metab., 115, 180-185 .
Organisms: Homo sapiens
Protein: ALPL (P05186)
Substrates and products: 4-nitrophenyl phosphate + H2O -> 4-nitrophenol + phosphate; alpha-naphthyl phosphate + H2O -> alpha-naphthol + phosphate
Variants: P108L (inactive, the mutation is associated with dominant odontohypophosphatasia)
Subunits: homodimer (2 * 80000, SDS-PAGE)
Cloning: expressed in Tet-On CHO cells
Names used: ALP; tissue-nonspecific alkaline phosphatase; TNSALP

Chen, J.; Aimanova, K.; Gill, S.S. Functional characterization of Aedes aegypti alkaline phosphatase ALP1 involved in the toxicity of Cry toxins from Bacillus thuringiensis subsp. israelensis and jegathesan (2017), Peptides, 98, 78-85 .
Organisms: Aedes aegypti
Function: physiological function (the Aedes aegypti enzyme is involved in the toxicity of Cry toxins from Bacillus thuringiensis subsp. israelensis and jegathesan. The enzyme is an important secondary receptor for Cry11Aa and Cry11Ba, but not involved in Cry4Aa and Cry4Ba toxicity)
Localisation: cell membrane (apical cell membrane)
Source tissue: gastric caecum; midgut
Subunits: x * 65000, SDS-PAGE
Cloning: expressed in Sf9 insect cells
Purification: Ni affinity column chromatography
Names used: ALP1

Wang, S.; Xu, Z. Effects of dihydroartemisinin and artemether on the growth, chlorophyll fluorescence, and extracellular alkaline phosphatase activity of the cyanobacterium Microcystis aeruginosa (2016), PLoS ONE, 11, e0164842 .
Organisms: Microcystis aeruginosa, Microcystis aeruginosa FACHB-930
Substrates and products: 4-nitrophenyl phosphate + H2O -> 4-nitrophenol + phosphate [Microcystis aeruginosa, Microcystis aeruginosa FACHB-930]
Activators (+): diphosphate [Microcystis aeruginosa]
Inhibitors (-): artemether (6 mg/l artemether has significant inhibitory effects on extracellular enzyme activity) [Microcystis aeruginosa]; dihydroartemisinin (24 mg/l dihydroartemisinin has significant inhibitory effects on extracellular enzyme activity) [Microcystis aeruginosa]

Darwish, D.; Ibrahim, M.; Ghazy, A. Purification and characterization of alkaline phosphatase from water buffalo liver (Bubalus bubalis) (2016), Res. J. Pharm. Biol. Chem. Sci., 7, 1869-1880 .
Organisms: Bubalus bubalis
Substrates and products: 4-nitrophenyl phosphate + H2O -> 4-nitrophenol + phosphate; alpha-naphthyl phosphate + H2O -> alpha-naphthol + phosphate
Metals and ions: Mn2+ (activates)
Inhibitors (-): 2-mercaptoethanol (the P2 isoenzyme is more sensitive to 2-mercaptoethanol than P1); cysteine; dithiothreitol; EDTA; GSH; L-phenylalanine (the P2 isoenzyme is more sensitive to L-phenylalanine than P1); Zn2+ (potent inhibitor)
Source tissue: liver
Subunits: homotrimer
Molecular weight: 188000 Da (isoenzyme P1, gel filtration); 194000 Da (isoenzyme P2, gel filtration)
pH optimum: 10
pI: 5.6-5.8 (isoelectric focusing)
Purification: DEAE-cellulose column chromatography and Sephacryl S-300 gel filtration
Names used: ALPase

Meng, D.; Jiang, W.; Li, J.; Huang, L.; Zhai, L.; Zhang, L.; Guan, Z.; Cai, Y.; Liao, X. An alkaline phosphatase from Bacillus amyloliquefaciens YP6 of new application in biodegradation of five broad-spectrum organophosphorus pesticides (2019), J. Environ. Sci. Health B, 54, 336-343.
Organisms: Bacillus amyloliquefaciens, Bacillus amyloliquefaciens YP6
Substrates and products: 4-nitrophenyl phosphate + H2O -> 4-nitrophenol + phosphate [Bacillus amyloliquefaciens, Bacillus amyloliquefaciens YP6]; chlorpyrifos + H2O -> ? + phosphate [Bacillus amyloliquefaciens]; dichlorvos + H2O -> ? + phosphate [Bacillus amyloliquefaciens, Bacillus amyloliquefaciens YP6]; dipterex + H2O -> ? + phosphate [Bacillus amyloliquefaciens]; phenyl phosphate + H2O -> phenol + phosphate [Bacillus amyloliquefaciens, Bacillus amyloliquefaciens YP6]; phoxim + H2O -> ? + phosphate [Bacillus amyloliquefaciens, Bacillus amyloliquefaciens YP6]; triazophos + H2O -> ? + phosphate [Bacillus amyloliquefaciens, Bacillus amyloliquefaciens YP6]
Metals and ions: Ca2+ (10 mM, 120.5% of initial activity) [Bacillus amyloliquefaciens]; Cu2+ (10 mM, 118.1% of initial activity) [Bacillus amyloliquefaciens]; Mg2+ (10 mM, 130.7% of initial activity) [Bacillus amyloliquefaciens]; Zn2+ (activating up to 0.5 mM, inhibitory at 1-10 mM) [Bacillus amyloliquefaciens]
Inhibitors (-): Ba2+ (10 mM, 56.3% of initial activity) [Bacillus amyloliquefaciens]; Co2+ (10 mM, 71.3% of initial activity) [Bacillus amyloliquefaciens]; EDTA [Bacillus amyloliquefaciens]; Fe2+ (10 mM, 21.5% of initial activity) [Bacillus amyloliquefaciens]; L-cysteine [Bacillus amyloliquefaciens]; Mn2+ (10 mM, 56.3% of initial activity) [Bacillus amyloliquefaciens]; Ni2+ (10 mM, 85.7% of initial activity) [Bacillus amyloliquefaciens]; Zn2+ (activating up to 0.5 mM, inhibitory at 1-10 mM) [Bacillus amyloliquefaciens]
KM: 12.2 mM for 4-nitrophenyl phosphate (pH 10.3, 40°C) [Bacillus amyloliquefaciens]; 101.2 mM for Phenyl phosphate (pH 10.3, 40°C) [Bacillus amyloliquefaciens]
kcat: for 4-nitrophenyl phosphate (turnover number is 3300000/s, pH 10.3, 40°C) [Bacillus amyloliquefaciens]; for Phenyl phosphate (turnover number is 2540000/s, pH 10.3, 40°C) [Bacillus amyloliquefaciens]
kcat/KM: 25000 mM-1 s-1 for Phenyl phosphate (pH 10.3, 40°C) [Bacillus amyloliquefaciens]; 270000 mM-1 s-1 for 4-nitrophenyl phosphate (pH 10.3, 40°C) [Bacillus amyloliquefaciens]
Subunits: x * 49600, SDS-PAGE [Bacillus amyloliquefaciens]
pH optimum: 10.3 [Bacillus amyloliquefaciens]
Temperature optimum: 40 °C [Bacillus amyloliquefaciens]
pH stability: 8-11 (1 h, more than 50% residual activity) [Bacillus amyloliquefaciens]
Thermal stability: 4-55 °C (1 h, more than 55% residual activity) [Bacillus amyloliquefaciens]
Cloning: expression in Escherichia coli [Bacillus amyloliquefaciens]
Application: degradation (the strain is capable of detoxifying or degrading chlorpyrifos, and enzyme AP3 takes part in degradation of organophosphorus pesticides chlorpyrifos, dichlorvos, dipterex, phoxim, and triazophos) [Bacillus amyloliquefaciens]
Names used: AP3 [Bacillus amyloliquefaciens]